MNXR146938: 2-dehydro-3-deoxy-phosphogluconate aldolase

Reaction: pyruvate + glyoxylate = 4-hydroxy-2-oxoglutarate
Mass and charge balanced.
EC numbers: 4.1.3.16 (4-hydroxy-2-oxoglutarate aldolase); 4.1.3.17 (4-hydroxy-4-methyl-2-oxoglutarate aldolase); 4.1.3.42 ((4S)-4-hydroxy-2-oxoglutarate aldolase)

The same reaction in each source database:
- BiGG DDPGA (2-dehydro-3-deoxy-phosphogluconate aldolase): Glyoxylate + Pyruvate = 4 Hydroxy 2 oxoglutarate C5H4O6
- BiGG DDPGAm (2-dehydro-3-deoxy-phosphogluconate aldolase, mitochondrial): Pyruvate + Glyoxylate = 4 Hydroxy 2 oxoglutarate C5H4O6
- KEGG R00470 (4-hydroxy-2-oxoglutarate glyoxylate-lyase (pyruvate-forming)): 4-Hydroxy-2-oxoglutarate <=> Pyruvate + Glyoxylate
- Rhea 18169: 4-hydroxy-2-oxoglutarate = glyoxylate + pyruvate
- SABIO-RK 903: 4-Hydroxy-2-oxoglutarate = Pyruvate + Glyoxylate
- ModelSEED rxn00328 (4-hydroxy-2-oxoglutarate glyoxylate-lyase (pyruvate-forming); 2-dehydro-3-deoxy-phosphogluconatealdolase; 2-keto-4-hydroxybutyrate aldolase; 2-keto-4-hydroxyglutarate aldolase; 2-keto-4-hydroxyglutaric aldolase; 2-oxo-4-hydroxyglutarate aldolase; 2-oxo-4-hydroxyglutaric aldolase; 4-Hydroxy-2-oxoglutarate glyoxylate-lyase; 4-hydroxy-2-ketoglutarate aldolase; 4-hydroxy-2-ketoglutaric aldolase; 4-hydroxy-2-oxoglutarate aldolase; 4-hydroxy-2-oxoglutarate glyoxylate-lyase; DL-4-hydroxy-2-ketoglutarate aldolase; KHGA; R00470; hydroxyketoglutarate aldolase; hydroxyketoglutaric aldolase): 4-Hydroxy-2-oxoglutarate = Pyruvate + Glyoxalate
- ModelSEED rxn18964 (2-keto-4-hydroxyglutaric aldolase; 2-dehydro-3-deoxy-phosphogluconatealdolase; 2-keto-4-hydroxybutyrate aldolase; 2-keto-4-hydroxyglutarate aldolase; 2-oxo-4-hydroxyglutarate aldolase; 2-oxo-4-hydroxyglutaric aldolase; 4-Hydroxy-2-oxoglutarate glyoxylate-lyase; 4-hydroxy-2-ketoglutarate aldolase; 4-hydroxy-2-ketoglutaric aldolase; 4-hydroxy-2-oxoglutarate aldolase; 4-hydroxy-2-oxoglutarate glyoxylate-lyase; 4-hydroxy-2-oxoglutarate glyoxylate-lyase (pyruvate-forming); 4OH2OXOGLUTARALDOL-RXN.m; DL-4-hydroxy-2-ketoglutarate aldolase; KHGA; hydroxyketoglutarate aldolase; hydroxyketoglutaric aldolase): 4-Hydroxy-2-oxoglutarate = Pyruvate + Glyoxalate
- VMH DDPGA: 4-hydroxy-2-oxoglutarate(2-) => Pyruvate + glyoxylate
- VMH DDPGAm: 4-hydroxy-2-oxoglutarate(2-) => Pyruvate + glyoxylate
